Candidate Homo sapiens genes, from OCR of the figure and alias matching: FADD, BID, HK2, BAX, BCL2, FASN

Caption: Regulation of apoptotic process by glycolysis and lipid metabolism in glioma. The apoptosis is activated via death receptors (extrinsic) and mitochondrial (intrinsic). The extrinsic pathway is activated by death receptors from the tumor necrosis factor (TNF) family such as Fas (Apo/CD95) and TNF-related apoptosis-inducing ligand (TRAIL) receptors between others, both located on the cell surface, once the Fas/Fas R complex, they recruit at Fas-associated death domain (FADD) protein, which is responsible for recruiting and autoactivation of initiator procaspase-8, which in turn promotes cleaves and the catalytic activation of the effector caspase-3. Furthermore, caspase-8 hydrolyzes at Bid pro-apoptotic protein and generates tBid, which induces the Bax mitochondrial translocation inducing the release of cyt c from mitochondria to cytosol and the subsequent activation of pro-caspase9. On the other hand, an apoptotic pathway also is regulated by Hexokinase2 (HK2), pyruvate kinase (PKM2), glyceraldehyde 3-Phosphate Dehydrogenase (GAPDH), Hexadecenal (HexaD), ceramide (Ce), and sphingosine-1-phosphate (SIP). HK2, also bound voltage-dependent anion channel (VDAC) in the mitochondrial inhibiting apoptosis. The PKM2 inhibits apoptosis through binding and phosphorylation of Bcl-2, whereas Hsp90α1 mediates the binding between Bcl-2 and PKM2. Nuclear GA3PDH induces the activation of p53 and inhibition of Hsp70 at the cytoplasmic level. HexaD, Ce, CL, and SIP are inhibitors of Bax pro-apoptotic proteins. Furthermore, Cl inhibits at Bidt and fatty acid synthase (FASN), is an activator of bcl2 antiapoptotic proteína and an inhibitor of pro-apoptotic proteins including Puma, Noxa, and Bax, which are positively regulated by p53. Abbreviation: B cell lymphoma 2 (Bcl-2), B cell lymphoma-extra-large (Bcl-xL), Fas-associated via death domain (FADD), caspases (Casp)-8,-10,-9 and -3 ↑ activation, ⊥ inhibition. The figure was created with BioRender.com
Paper: Role of Glycolytic and Glutamine Metabolism Reprogramming on the Proliferation, Invasion, and Apoptosis Resistance through Modulation of Signaling Pathways in Glioblastoma. Cristina Trejo-Solis, et al. Int J Mol Sci. 2023 Dec;24(24). PMC10744281, F3
Pathway figure: Apoptotic process by glycolysis and lipid metabolism in glioma
